SynGO synapse annotation of Insyn1
Organism: Mus musculus
Type: Gene Ontology causal activity model
Rationale: Figure 3a,b: HA-tagged InSyn1 was coexpressed in primary neuronal cells from mouse hippocampus with GPHN.FingR-GFP, a recombinant protein sensor of endogenous gephyrin (GPHN, a marker for inhibitory synapses) fused to green fluorescent protein (GFP). co-localization was ~60%. Figure 3c: InSyn1 coimmunoprecipitates with gephyrin (GPHN) when coexpressed in human embryonic kidney 293 (HEK293) cells.. Experimental description: M&M: "Primary neuronal cultures from mouse hippocampus were prepared as described previously" M&M: "HA-InSyn1 (NM_176921)" -->> confirms selected uniprot record

Annotated activities:
1. activity of Insyn1 [cell-based assay, confocal microscopy, direct assay, over expression analysis: PMID 27609886]
   occurs in: postsynaptic specialization (part of GABA-ergic synapse (part of hippocampal formation)) [PMID 27609886]

Gene products: Insyn1